Ortholog: alpha-syntrophin
KEGG ortholog K24063
Symbol: SNTA

[Pathways]
  Cytoskeleton in muscle cells (map04820)
  Hypertrophic cardiomyopathy (map05410)
  Arrhythmogenic right ventricular cardiomyopathy (map05412)
  Dilated cardiomyopathy (map05414)
  Viral myocarditis (map05416)

[Diseases]
  Long QT syndrome (H00720)

[Genes in model organisms]
  Homo sapiens (human): SNTA1
  Mus musculus (house mouse): Snta1
  Rattus norvegicus (rat): Snta1
  Danio rerio (zebrafish): snta1

[Cross-references]
  GO: 0050998

[References]
  Ahn AH et al. The three human syntrophin genes are expressed in diverse tissues, have distinct chromosomal locations, and each bind to dystrophin and its relatives. J Biol Chem 271:2724-30 (1996) PMID:8576247
